Protein diaphanous homolog 3 (gene DIAPH3, UniProt Q9NSV4, HMDBP08346, locus 13q21.2); also called DRF3, Diaphanous-related formin-3

Organism: Homo sapiens
General function: Involved in actin binding
Specific function: Binds to GTP-bound form of Rho and to profilin. Acts in a Rho-dependent manner to recruit profilin to the membrane, where it promotes actin polymerization. It is required for cytokinesis, stress fiber formation, and transcriptional activation of the serum response factor. DFR proteins couple Rho and Src tyrosine kinase during signaling and the regulation of actin dynamics
Domains: Drf_FH3 (PF06367), Drf_GBD (PF06371), FH2 (PF02181), Drf_DAD (PF06345)

Associated metabolites:
Guanosine triphosphate

Gene Ontology:
Function: cytoskeletal protein binding; rho gtpase binding; ras gtpase binding; small gtpase binding; gtpase binding; enzyme binding; actin binding; binding; protein binding
Process: cellular component organization; cellular component organization or biogenesis; cytoskeleton organization; actin cytoskeleton organization; cellular process; cellular component organization at cellular level; organelle organization

References:
PMID 14702039, PMID 15489334, PMID 17974005, PMID 15057823, PMID 17370265